CPK4
Arabidopsis thaliana, iPTMnet

Note: the organism is that of the substrates

Substrates (phosphorylation sites) (1):
- IPK2BETA (inositol polyphosphate kinase 2 beta): S147 (RLIMS-P); S48 (RLIMS-P); S51 (RLIMS-P); T128 (RLIMS-P); Y46 (RLIMS-P); PMID 28623136
